MNXR191527: reaction in the MetaNetX namespace

Reaction: 4-[(1E)-3-carboxy-3-oxoprop-1-en-1-yl]-2,3-dihydro-1H-pyrrole-2-carboxylate + H2O = (2S)-4-ethenyl-2,3-dihydro-1H-pyrrole-2-carboxylate + H(+) + oxalate
Mass and charge balanced.
Compounds:
- 4-[(1E)-3-carboxy-3-oxoprop-1-en-1-yl]-2,3-dihydro-1H-pyrrole-2-carboxylate (MNXM10160; metacycM:CPD-13901), C9H8NO5, charge -1, SMILES O=C([O-])C(=O)/C=C/C1=C[NH2+]C(C(=O)[O-])C1
- H2O (WATER; mnx:WATER), H2O, charge 0, SMILES [H]O[H]
- (2S)-4-ethenyl-2,3-dihydro-1H-pyrrole-2-carboxylate (MNXM1132238; metacycM:CPD-22823), C7H9NO2, charge 0, SMILES C=CC1=C[NH2+][C@H](C(=O)[O-])C1
- H(+) (MNXM1; mnx:PROTON), H, charge 1, SMILES [H+]
- oxalate (MNXM291; chebi:30623), C2O4, charge -2, SMILES O=C([O-])C(=O)[O-]

The same reaction in each source database:
- MetaCyc RXN-12859: 4-[(1E)-3-carboxy-3-oxoprop-1-en-1-yl]-2,3-dihydro-1H-pyrrole-2-carboxylate + H2O => (2S)-4-ethenyl-2,3-dihydro-1H-pyrrole-2-carboxylate + oxalate + H+
